PLPP4
Organism: Homo sapiens
Identifier: Q5VZY2
Protein name: Phospholipid phosphatase 4

Regulation collected from pathway and interaction resources:
Binding partners, no direction known: PLPP4 [HuRI, IntAct; PMID 25416956, 32296183]

Intercellular roles and location: intracellular, transmembrane